MNXR168316: reaction in the MetaNetX namespace

Reaction: adenosine 3',5'-bisphosphate + 1-(3-O-sulfo-beta-D-galactosyl)-ceramide + H(+) = 3'-phosphoadenylyl sulfate + a beta-D-Gal-(1<->1')-ceramide
Mass and charge balanced.
Compounds:
- adenosine 3',5'-bisphosphate (MNXM1103458; chebi:58343), C10H11N5O10P2, charge -4, SMILES NC1=NC=NC2=C1N=CN2[C@@H]1O[C@H](COP(=O)([O-])[O-])[C@@H](OP(=O)([O-])[O-])[C@H]1O
- 1-(3-O-sulfo-beta-D-galactosyl)-ceramide (MNXM1368327; chebi:82953), C10H16NO11S*2, charge -1, SMILES [*]C(=O)N[C@@H](CO[C@@H]1O[C@H](CO)[C@H](O)[C@H](OS(=O)(=O)[O-])[C@H]1O)[C@@H]([*])O
- H(+) (MNXM1; mnx:PROTON), H, charge 1, SMILES [H+]
- 3'-phosphoadenylyl sulfate (MNXM1104555; chebi:58339), C10H11N5O13P2S, charge -4, SMILES NC1=NC=NC2=C1N=CN2[C@@H]1O[C@H](COP(=O)([O-])OS(=O)(=O)[O-])[C@@H](OP(=O)([O-])[O-])[C@H]1O
- a beta-D-Gal-(1<->1')-ceramide (MNXM743104; chebi:143593), C10H17NO8*2, charge 0, SMILES [*]C(=O)N[C@@H](CO[C@@H]1O[C@H](CO)[C@H](O)[C@H](O)[C@H]1O)[C@@H]([*])O

The same reaction in each source database:
- Rhea 43304: a beta-D-Gal-(1<->1')-ceramide + 3'-phosphoadenylyl sulfate = 1-(3-O-sulfo-beta-D-galactosyl)-ceramide + adenosine 3',5'-bisphosphate + H(+)
